Thrombin (Prothrombin, F2, UniProt P00734)

Organism: Homo sapiens
Cofactors: Calcium
EC: 3.4.21.5

Reactions catalysed:
Coagulation factor VIII => Coagulation factor VIIIa
Coagulation factor V => Coagulation factor Va
Fibrinogen => Fibrin (loose)
Coagulation factor XIII => Coagulation factor XIIIa

Reactions it takes part in:
Prothrombin => Thrombin; catalysed by Prothrombinase complex

Regulation:
Argatroban inhibits (-) Thrombin
Melagatran inhibits (-) Thrombin
Bivalirudin inhibits (-) Thrombin